# Onalespib
KEGG drug group DG03099

Members
- D10719  Onalespib (USAN/INN)
- D11766  Onalespib lactate (USAN)
